SPO11 (Homo sapiens): relations recorded in Comparative Toxicogenomics Database

SPO11 is affected by aflatoxin B1 [PMID 27153756]; benzo[a]pyrene [PMID 17879257, 27901495]; bisphenol A [PMID 22121209, 29113915]; copper(II) sulfate [PMID 19549813]; disodium selenite [PMID 18175754]; valproic acid [PMID 29154799].